Organism: Agromyces sp. (strain KY5R)

Member: 6-aminohexanoate-oligomer endohydrolase, gene nylC, UniProt Q1EPR5, EC 3.5.1.117
  [N-(6-aminohexanoyl)]n + H2O = [N-(6-aminohexanoyl)]n-x + [N-(6-aminohexanoyl)]x. PMID:17827307
  Function: Involved in the degradation of nylon-6 oligomers. Degrades cyclic and linear oligomers of 6-aminohexanoate (Ahx) with a degree of polymerization greater than three by an endo-type mode. Cannot use Ahx cyclic dimer or the Ahx linear dimer.
  Evidence for the pathway: experimental (PMID:17827307)

Pathway: nylon-6 oligomer degradation (xenobiotic degradation) in Agromyces sp. (strain KY5R).
